# GLYATL2 (Glycine N-acyltransferase-like protein 2, Q8WU03), Homo sapiens

Lipid metabolism enzyme curated in SwissLipids (SLP:000001661). Curated reactions: 10.

1. 1 (9Z)-octadecenoyl-CoA + 1 glycine => 1 CoA + 1 H+ + 1 (9Z-octadecenoyl)-glycine (RHEA:51273)
2. 1 glycine + 1 (5Z,8Z,11Z,14Z)-eicosatetraenoyl-CoA => 1 H+ + 1 N-[(5Z,8Z,11Z,14Z)-eicosatetraenoyl]-glycinate + 1 CoA (RHEA:51365)
3. 1 glycine + 1 octadecanoyl-CoA => 1 CoA + 1 H+ + 1 N-octadecanoyl-glycine (RHEA:51369)
4. 1 (9Z)-hexadecenoyl-CoA + 1 glycine => 1 H+ + 1 N-(9Z-hexadecenoyl)-glycine + 1 CoA (RHEA:51373)
5. glycine + octanoyl-CoA => CoA + H(+) + N-octanoylglycine (RHEA:64241)
6. decanoyl-CoA + glycine => CoA + H(+) + N-decanoylglycine (RHEA:64249)
7. glycine + tetradecanoyl-CoA => CoA + H(+) + N-tetradecanoylglycine (RHEA:64253)
8. dodecanoyl-CoA + glycine => CoA + H(+) + N-dodecanoylglycine (RHEA:64257)
9. glycine + hexadecanoyl-CoA => CoA + H(+) + N-hexadecanoylglycine (RHEA:58537)
10. (9Z,12Z)-octadecadienoyl-CoA + glycine => CoA + H(+) + N-(9Z,12Z-octadecadienoyl)-glycine (RHEA:64261)